MNXR198176: 2-Amino-4-Hydroxy-6- (Erythro-1, 2, 3-Trihydroxypropyl) Dihydropteridine Triphosphate Phosphohydrolase (Alkaline Optimum)

Reaction: 7,8-dihydroneopterin 3'-triphosphate (MNXM1369355) + 3 H2O (WATER) = 7,8-dihydroneopterin (MNXM1371237) + 2 H(+) (MNXM1) + 3 phosphate (MNXM9)
Mass and charge balanced.
EC numbers: 3.1.3.1 (alkaline phosphatase)

The same reaction in each source database:
- BiGG HMR_4816 (2-Amino-4-Hydroxy-6- (Erythro-1, 2, 3-Trihydroxypropyl) Dihydropteridine Triphosphate Phosphohydrolase (Alkaline Optimum)): 2 H+ + 3 Phosphate + Dihydroneopterin = 2-Amino-4-hydroxy-6-(erythro-1,2,3-trihydroxypropyl)dihydropteridine triphosphate + 3 H2O H2O
- BiGG r0707 (2-Amino-4-hydroxy-6-(erythro-1,2,3-trihydroxypropyl) dihydropteridine triphosphate phosphohydrolase (alkaline optimum) Folate biosynthesis): 2 H+ + 3 Phosphate + Dihydroneopterin = 3 H2O H2O + 2-Amino-4-hydroxy-6-(erythro-1,2,3-trihydroxypropyl)dihydropteridine triphosphate
- KEGG R04620 (7,8-dihydroneopterin-3'-triphosphate phosphohydrolase (alkaline optimum)): 7,8-Dihydroneopterin 3'-triphosphate + 3 H2O <=> 7,8-Dihydroneopterin + 3 Orthophosphate
- VMH AKP1: 3 Water + 7,8-dihydroneopterin 3-triphosphate(4-) => 2 h + 3 hydrogenphosphate + Dihydroneopterin
- VMH HMR_4816: 3 Water + 7,8-dihydroneopterin 3-triphosphate(4-) => 2 h + 3 hydrogenphosphate + Dihydroneopterin
- VMH r0707: 3 Water + 7,8-dihydroneopterin 3-triphosphate(4-) => 2 h + 3 hydrogenphosphate + Dihydroneopterin
